Pathway figure: Immunomodulatory Effect of Artemisia annua L. Water Extract on Meat-Type Sheep via Activating TLR4/NFKB Signaling Pathways
Paper: Immunomodulatory Effect of Artemisia annua L. Water Extract on Meat-Type Sheep via Activating TLR4/NF-κB Signaling Pathways. Gen Gang, et al. Animals (Basel). 2026 Jan;16(1). PMC12784896, F7
Automatic matches of the figure's words to Homo sapiens gene names (unchecked): TLR4, MYD88, TNF

Caption: The schematic of the TLR4/NFκB signaling pathway modulated by WEAA
